SPTLC2
Organism: Homo sapiens
Identifier: O15270
Protein name: Serine palmitoyltransferase 2

Regulation collected from pathway and interaction resources:
AR (Androgen receptor) regulates transcription of SPTLC2 [HTRIdb; PMID 20610535]
FOXP3 (Forkhead box protein P3) regulates transcription of SPTLC2 [HTRIdb; PMID 20554955]
Binding partners, no direction known: SPTLC1 [HINT, HPRD, SPIKE; PMID 19416851, 33558761, 33558762, 35271311, 37308477, 10722674, 16189514]

Intercellular roles and location: intracellular, receptor, transmembrane